RIBOSE (cpd28037) in ModelSEED biochemistry

formula C5H10O5, charge 0, mass 150.0; SMILES O=C[C@H](O)[C@H](O)[C@H](O)CO; InChIKey PYMYPHUHKUWMLA-LMVFSUKVSA-N

Synonyms: (2R,3R,4R)-2,3,4,5-tetrahydroxypentanal; D-ribo-2,3,4,5-tetrahydroxyvaleraldehyde; WURCS=2.0/1,1,0/[o222h]/1/; aldehydo-D-ribo-pentose

MetaCyc RIBOSE; ChEBI 47014

Formed in:
- H2O + 1-Methyladenosine <=> 1-Methyladenine + RIBOSE (rxn16848, EC 3.2.2.13)
- H2O + Adenosine => Adenine + RIBOSE (rxn19072, EC 3.2.2.7)
- H2O + Inosine => HYXN + RIBOSE (rxn19932, EC 3.2.2.2)
- H2O + Purine-Ribonucleosides <=> H+ + Purine-Bases + RIBOSE (rxn20636, EC 3.2.2.1)
- H2O + Pyrimidine-Nucleosides <=> Pyrimidine-Bases + RIBOSE (rxn20786, EC 3.2.2.8)
- H2O + Isopentenyl adenosine <=> N6-Dimethylallyladenine + RIBOSE (rxn23926)
- H2O + trans-Zeatin riboside <=> Zeatin + RIBOSE (rxn23927)
- H2O + cis-Zeatin riboside <=> cis-Zeatin + RIBOSE (rxn23957)
- H+ + Dihydrolipoate + ribose-1-arsenate => Arsenite + (R)-Lipoic acid + RIBOSE (rxn24223)
- H2O + 7-Methylxanthosine <=> H+ + 7-Methylxanthine + RIBOSE (rxn24323, EC 3.2.2.25)
- H2O + N-Ribosylnicotinamide => H+ + Nicotinamide + RIBOSE (rxn24927, EC 3.2.2.-)
- H2O + Cytidine <=> Cytosine + RIBOSE (rxn26065, EC 3.2.2.-)
- H2O + Xanthosine <=> XAN + RIBOSE (rxn26066, EC 3.2.2.1)
- H2O + Guanosine => Guanine + RIBOSE (rxn26067, EC 3.2.2.1)
- beta-D-Ribofuranose <=> RIBOSE (rxn26306)
- H2O + Uridine => Uracil + RIBOSE (rxn27430, EC 3.2.2.3)
- RIBOSE [outside] <=> RIBOSE [inside] (rxn29247)
- H2O [inside] + ATP [inside] + RIBOSE [outside] => ADP [inside] + Phosphate [inside] + H+ [inside] + RIBOSE [inside] (rxn58269)
- H2O + Q (nucleoside) <=> Base Q + RIBOSE (rxn60483)
Consumed in:
- ATP + RIBOSE <=> ADP + H+ + ribose-5-phosphate (rxn20780, EC 2.7.1.15)
- H2O + NADP + RIBOSE => NADPH + 2 H+ + D-Ribonate (rxn20784, EC 1.1.1.115)
- RIBOSE <=> D-Ribulose (rxn20785, EC 5.3.1.20)
- RIBOSE + PD03867 <=> MONOMER-60 (rxn28132)
- RIBOSE => 2 H2O + H+ + 4-hydroxy-5-methyl-3-2H-furanone (rxn48068)